LPS lipid A biosynthesis in Mycobacterium sp. (strain MCS)

Class: Bacterial outer membrane biogenesis

Member: Bifunctional protein GlmU, gene glmU (Mmcs_4248), UniProt Q1B431, EC 2.7.7.23, 2.3.1.157
  alpha-D-glucosamine 1-phosphate + acetyl-CoA = N-acetyl-alpha-D-glucosamine 1-phosphate + CoA + H(+) [RHEA:13725]
  N-acetyl-alpha-D-glucosamine 1-phosphate + UTP + H(+) = UDP-N-acetyl-alpha-D-glucosamine + diphosphate [RHEA:13509]
  Cofactors: Mg(2+)
  Location: Cytoplasm
  Function: Catalyzes the last two sequential reactions in the de novo biosynthetic pathway for UDP-N-acetylglucosamine (UDP-GlcNAc). The C-terminal domain catalyzes the transfer of acetyl group from acetyl coenzyme A to glucosamine-1-phosphate (GlcN-1-P) to produce N-acetylglucosamine-1-phosphate (GlcNAc-1-P), which is converted into UDP-GlcNAc by the transfer of uridine 5-monophosphate (from uridine 5-triphosphate), a reaction catalyzed by the N-terminal domain.
  Evidence for the pathway: by sequence model
